EEF1A2: pathway-derived functional interactions
Reactome functional interaction network. Organism: Homo sapiens.

- EEF1A2 is acted on by [expression control] TP53.